EC 3.4.22.69: SARS coronavirus main proteinase (BRENDA) (part 6 of 9)
Reaction: TSAVLQ-/-SGFRK-NH2 and SGVTFQ-/-!GKFKK the two peptides corresponding to the two self-cleavage sites of the SARS 3C-like proteinase are the two most reactive peptide substrates. The enzyme exhibits a strong preference for substrates containing Gln at P1 position and Leu at P2 position.
kcat in Severe acute respiratory syndrome-related coronavirus: 0.0153 s-1 for (Ala-Arg-Leu-Gln-NH)2-rhodamine (rate of hydrolysis measured by change in absorbance at 496 nm) [Graziano 2006a]; steady-state analysis of the solvent isotope effects on kcat [Solowiej 2008]; 0.6 s-1 for SITSAVLQ-p-nitrophenyl ester [Solowiej 2008]; 0.86 s-1 for SITSAVLQ-p-nitroanilide [Solowiej 2008]; 1.5 s-1 for [4-(4-dimethylaminophenylazo)benzoic acid]-KTSAVLQSGFRKME-5-[2'-(aminoethyl)amino]-naphthalenesulfonic acid [Solowiej 2008]; 8.5 s-1 for SITSAVLQSGFRKMA [Solowiej 2008]; 0.38 s-1 for o-aminobenzoyl-TSAVLQSGFRY(NO2)G [Hamill 2006]; 0.14 s-1 for [4-(4-dimethylaminophenylazo)benzoic acid]-KNSTLQSGLRKE-[5-[2'-(aminoethyl)amino]-naphthalenesulfonic acid] (mutant enzyme Q189A) [Chen 2006a]; 0.16 s-1 for [4-(4-dimethylaminophenylazo)benzoic acid]-KNSTLQSGLRKE-[5-[2'-(aminoethyl)amino]-naphthalenesulfonic acid] (wild-type enzyme) [Chen 2006a]; 0.00004 s-1 for 2-aminobenzoyl-TSAVLQSGFRK-2,4-dinitrophenyl amide (mutant enzyme DELTA(297-306)) [Lin 2008]; 0.00021 s-1 for 2-aminobenzoyl-TSAVLQSGFRK-2,4-dinitrophenyl amide (mutant enzyme R298A/Q299A) [Lin 2008]; 0.0006 s-1 for 2-aminobenzoyl-TSAVLQSGFRK-2,4-dinitrophenyl amide (mutant enzyme DELTA(298-306)) [Lin 2008]; 0.0007 s-1 for 2-aminobenzoyl-TSAVLQSGFRK-2,4-dinitrophenyl amide (mutant enzyme Q299A) [Lin 2008]; 0.001 s-1 for 2-aminobenzoyl-TSAVLQSGFRK-2,4-dinitrophenyl amide (mutant enzyme DELTA(299-306)) [Lin 2008]; 0.0017 s-1 for 2-aminobenzoyl-TSAVLQSGFRK-2,4-dinitrophenyl amide (mutant enzyme Q299N) [Lin 2008]; 0.0021 s-1 for 2-aminobenzoyl-TSAVLQSGFRK-2,4-dinitrophenyl amide (mutant enzyme Q299K) [Lin 2008]; 0.0022 s-1 for 2-aminobenzoyl-TSAVLQSGFRK-2,4-dinitrophenyl amide (mutant enzyme Q200E) [Lin 2008]; 0.0034 s-1 for 2-aminobenzoyl-TSAVLQSGFRK-2,4-dinitrophenyl amide (mutant enzyme R298A) [Lin 2008]; 0.0048 s-1 for 2-aminobenzoyl-TSAVLQSGFRK-2,4-dinitrophenyl amide (mutant enzyme R298L) [Lin 2008]; 0.0048 s-1 for 2-aminobenzoyl-TSAVLQSGFRK-2,4-dinitrophenyl amide (mutant enzyme S139A/Q299A) [Lin 2008]; 0.0069 s-1 for 2-aminobenzoyl-TSAVLQSGFRK-2,4-dinitrophenyl amide (mutant enzyme S123a/R298A) [Lin 2008]; 0.017 s-1 for 2-aminobenzoyl-TSAVLQSGFRK-2,4-dinitrophenyl amide (mutant enzyme DELTA(300-306)) [Lin 2008]; 0.017 s-1 for 2-aminobenzoyl-TSAVLQSGFRK-2,4-dinitrophenyl amide (mutant enzyme R298K) [Lin 2008]; 0.022 s-1 for 2-aminobenzoyl-TSAVLQSGFRK-2,4-dinitrophenyl amide (mutant enzyme DELTA(303-306)) [Lin 2008]; 0.025 s-1 for 2-aminobenzoyl-TSAVLQSGFRK-2,4-dinitrophenyl amide (mutant enzyme DELTA(301-306)) [Lin 2008]
kcat in Severe acute respiratory syndrome-related coronavirus: 0.027 s-1 for 2-aminobenzoyl-TSAVLQSGFRK-2,4-dinitrophenyl amide (mutant enzyme DELTA(304-306)) [Lin 2008]; 0.03 s-1 for 2-aminobenzoyl-TSAVLQSGFRK-2,4-dinitrophenyl amide (mutant enzyme DELTA(302-306)) [Lin 2008]; 0.032 s-1 for 2-aminobenzoyl-TSAVLQSGFRK-2,4-dinitrophenyl amide (wild-type enzyme) [Lin 2008]; 0.033 s-1 for 2-aminobenzoyl-TSAVLQSGFRK-2,4-dinitrophenyl amide (mutant enzyme S123A) [Lin 2008]; 0.033 s-1 for 2-aminobenzoyl-TSAVLQSGFRK-2,4-dinitrophenyl amide (mutant enzyme S139A) [Lin 2008]; 0.035 s-1 for 2-aminobenzoyl-TSAVLQSGFRK-2,4-dinitrophenyl amide (mutant enzyme S123C) [Lin 2008]; 0.039 s-1 for 2-aminobenzoyl-TSAVLQSGFRK-2,4-dinitrophenyl amide (mutant enzyme DELTA(305-306)) [Lin 2008]; 0.847 s-1 for TFTRLQSLENV (pH 7.3, room temperature) [Fan 2004]; 1.57 s-1 for FYPKLQASQAW (pH 7.3, room temperature) [Fan 2004]; 1.68 s-1 for PHTVLQAVGAC (pH 7.3, room temperature) [Fan 2004]; 2.55 s-1 for SGVTFQGKFKK (pH 7.3, room temperature) [Fan 2004]; 3.29 s-1 for ATVRLQAGNAT (pH 7.3, room temperature) [Fan 2004]; 12.2 s-1 for TSAVLQSGFRK-NH2 (pH 7.3, room temperature) [Fan 2004]; 76 s-1 for GPFVDRQTAQAAGTDT-NH2 (pH 7.5, 37°C, mutant enzyme R188I) [Akaji 2008]; 455 s-1 for KVATVQSKMSD-NH2 (pH 7.5, 37°C, mutant enzyme R188I) [Akaji 2008]; 4753 s-1 for TSAVLQSGFRK-NH2 (pH 7.5, 37°C, mutant enzyme R188I) [Akaji 2008]; 0.1 s-1 for Thr-Ser-Ala-Val-Leu-Gln-p-nitroanilide (R298A mutant protein) [Cheng 2010]; 0.31 s-1 for Thr-Ser-Ala-Val-Leu-Gln-p-nitroanilide (E166A mutant protein) [Cheng 2010]; 0.48 s-1 for Thr-Ser-Ala-Val-Leu-Gln-p-nitroanilide (R298L mutant protein) [Cheng 2010]; 0.63 s-1 for Thr-Ser-Ala-Val-Leu-Gln-p-nitroanilide (wild-type protein) [Cheng 2010]; 0.027 s-1 for Ser-Ala-Val-Leu-Gln-Met-Gly-Phe-Arg-Lys (wild-type protein) [Kuo 2009b]; 0.27 s-1 for Ser-Ala-Val-Leu-Gln-Met-Gly-Phe-Arg-Lys (T25G mutant protein) [Kuo 2009b]; 1.6 s-1 for SAVLQMGFRK (wild type enzyme, at 37°C) [Kuo 2009b]; 16.2 s-1 for SAVLQMGFRK (mutant enzyme T25G, at 37°C) [Kuo 2009b]; 0.003 s-1 for Abz-LQSGFRK(Dnp)NH2 (in the absence of sodium sulfate, pH 7.5 in 50 mM Tris-HCl buffer with 1 mM dithiothreitol, at 25°C) [Okamoto 2010]; 0.004 s-1 for Abz-SAVLQSGK(Dnp)NH2 (in the absence of sodium sulfate, pH 7.5 in 50 mM Tris-HCl buffer with 1 mM dithiothreitol, at 25°C) [Okamoto 2010]; 0.02 s-1 for Abz-LQSGFRK(Dnp)NH2 (in the presence of 1 M sodium sulfate, pH 7.5 in 50 mM Tris-HCl buffer with 1 mM dithiothreitol, at 25°C) [Okamoto 2010]
kcat in Severe acute respiratory syndrome-related coronavirus: 0.04 s-1 for Abz-VLQSGFRK(Dnp)NH2 (in the absence of sodium sulfate, pH 7.5 in 50 mM Tris-HCl buffer with 1 mM dithiothreitol, at 25°C) [Okamoto 2010]; 0.07 s-1 for Abz-SAVLQSGFRK(Dnp)NH2 (in the absence of sodium sulfate, pH 7.5 in 50 mM Tris-HCl buffer with 1 mM dithiothreitol, at 25°C) [Okamoto 2010]; 0.11 s-1 for Abz-SAVLQSGK(Dnp)NH2 (in the presence of 1 M sodium sulfate, pH 7.5 in 50 mM Tris-HCl buffer with 1 mM dithiothreitol, at 25°C) [Okamoto 2010]; 0.28 s-1 for Abz-LYQPPQTSITSAVLQSGFRK(Dnp)NH2 (in the presence of 1 M sodium sulfate, pH 7.5 in 50 mM Tris-HCl buffer with 1 mM dithiothreitol, at 25°C) [Okamoto 2010]; 0.38 s-1 for Abz-SGADVLYQPPQTSITSAVLQSGFRK(Dnp)NH2 (in the presence of 1 M sodium sulfate, pH 7.5 in 50 mM Tris-HCl buffer with 1 mM dithiothreitol, at 25°C) [Okamoto 2010]; 0.6 s-1 for Abz-QTSITSAVLQSGFRK(Dnp)NH2 (in the presence of 1 M sodium sulfate, pH 7.5 in 50 mM Tris-HCl buffer with 1 mM dithiothreitol, at 25°C) [Okamoto 2010]; 0.77 s-1 for Abz-VLQSGFRK(Dnp)NH2 (in the presence of 1 M sodium sulfate, pH 7.5 in 50 mM Tris-HCl buffer with 1 mM dithiothreitol, at 25°C) [Okamoto 2010]; 2.9 s-1 for Abz-SAVLQSGFRKMAFPSGK(Dnp)NH2 (in the presence of 1 M sodium sulfate, pH 7.5 in 50 mM Tris-HCl buffer with 1 mM dithiothreitol, at 25°C) [Okamoto 2010]; 3 s-1 for Abz-SAVLQSGFRKMAK(Dnp)NH2 (in the presence of 1 M sodium sulfate, pH 7.5 in 50 mM Tris-HCl buffer with 1 mM dithiothreitol, at 25°C) [Okamoto 2010]; 3.3 s-1 for Abz-SAVLQSGFRK(Dnp)NH2 (in the presence of 1 M sodium sulfate, pH 7.5 in 50 mM Tris-HCl buffer with 1 mM dithiothreitol, at 25°C) [Okamoto 2010]; 0.37 s-1 for N-methylanthranilyl-TSAVLQSGFRK(2,4-dinitrophenyl) (pH 7.5, 30°C) [Muramatsu 2016]; 0.0015 s-1 for Thr-Ser-Ala-Val-Leu-Gln-4-nitroanilide (mutant G11A/L141T/R298A/Q299A, pH 7.3, 37°C) [Li 2016]; 0.11 s-1 for Thr-Ser-Ala-Val-Leu-Gln-4-nitroanilide (wild-type, pH 7.3, 37°C) [Li 2016]
kcat/KM in Severe acute respiratory syndrome-related coronavirus: 0.877 mM-1 s-1 for Thr-Ser-Ala-Val-Leu-Gln-p-nitroanilide (E166A mutant protein) [Cheng 2010]; 2.83 mM-1 s-1 for Thr-Ser-Ala-Val-Leu-Gln-p-nitroanilide (wild-type protein) [Cheng 2010]; 0.06 mM-1 s-1 for Thr-Ser-Ala-Val-Leu-Gln-p-nitroanilide (His-tagged artificial polyprotein (cyan fluorescent protein-SARS-CoV 3CLpro-yellow fluorescent protein)) [Li 2010]; 0.11 mM-1 s-1 for Thr-Ser-Ala-Val-Leu-Gln-p-nitroanilide (His-tagged artificial polyprotein (SARS-CoV 3CLpro-yellow fluorescent protein)) [Li 2010]; 0.53 mM-1 s-1 for Thr-Ser-Ala-Val-Leu-Gln-p-nitroanilide (SARS-CoV 3CLpro) [Li 2010]; 0.012 mM-1 s-1 for Dabcyl-KTSAVLQSGFRKME-EDANS (mutant enzyme N28A, in 10 mM sodium phosphate, 10 mM sodium chloride, 1 mM EDTA, 1 mM TCEP, pH 7.4, at 25°C) [Barrila 2010]; 0.643 mM-1 s-1 for Dabcyl-KTSAVLQSGFRKME-EDANS (wild type enzyme, in 10 mM sodium phosphate, 10 mM sodium chloride, 1 mM EDTA, 1 mM TCEP, pH 7.4, at 25°C) [Barrila 2010]; 0.13 mM-1 s-1 for Abz-LQSGFRK(Dnp)NH2 (in the absence of sodium sulfate, pH 7.5 in 50 mM Tris-HCl buffer with 1 mM dithiothreitol, at 25°C) [Okamoto 2010]; 0.31 mM-1 s-1 for Abz-SAVLQSGK(Dnp)NH2 (in the absence of sodium sulfate, pH 7.5 in 50 mM Tris-HCl buffer with 1 mM dithiothreitol, at 25°C) [Okamoto 2010]; 1.2 mM-1 s-1 for Abz-VLQSGFRK(Dnp)NH2 (in the absence of sodium sulfate, pH 7.5 in 50 mM Tris-HCl buffer with 1 mM dithiothreitol, at 25°C) [Okamoto 2010]; 4.4 mM-1 s-1 for Abz-SAVLQSGFRK(Dnp)NH2 (in the absence of sodium sulfate, pH 7.5 in 50 mM Tris-HCl buffer with 1 mM dithiothreitol, at 25°C) [Okamoto 2010]; 12 mM-1 s-1 for Abz-LQSGFRK(Dnp)NH2 (in the presence of 1 M sodium sulfate, pH 7.5 in 50 mM Tris-HCl buffer with 1 mM dithiothreitol, at 25°C) [Okamoto 2010]; 69 mM-1 s-1 for Abz-SAVLQSGK(Dnp)NH2 (in the presence of 1 M sodium sulfate, pH 7.5 in 50 mM Tris-HCl buffer with 1 mM dithiothreitol, at 25°C) [Okamoto 2010]; 345 mM-1 s-1 for Abz-SGADVLYQPPQTSITSAVLQSGFRK(Dnp)NH2 (in the presence of 1 M sodium sulfate, pH 7.5 in 50 mM Tris-HCl buffer with 1 mM dithiothreitol, at 25°C) [Okamoto 2010]; 545 mM-1 s-1 for Abz-QTSITSAVLQSGFRK(Dnp)NH2 (in the presence of 1 M sodium sulfate, pH 7.5 in 50 mM Tris-HCl buffer with 1 mM dithiothreitol, at 25°C) [Okamoto 2010]; 560 mM-1 s-1 for Abz-LYQPPQTSITSAVLQSGFRK(Dnp)NH2 (in the presence of 1 M sodium sulfate, pH 7.5 in 50 mM Tris-HCl buffer with 1 mM dithiothreitol, at 25°C) [Okamoto 2010]; 592 mM-1 s-1 for Abz-VLQSGFRK(Dnp)NH2 (in the presence of 1 M sodium sulfate, pH 7.5 in 50 mM Tris-HCl buffer with 1 mM dithiothreitol, at 25°C) [Okamoto 2010]
kcat/KM in Severe acute respiratory syndrome-related coronavirus: 1440 mM-1 s-1 for Abz-SAVLQSGFRK(Dnp)NH2 (in the presence of 1 M sodium sulfate, pH 7.5 in 50 mM Tris-HCl buffer with 1 mM dithiothreitol, at 25°C) [Okamoto 2010]; 1500 mM-1 s-1 for Abz-SAVLQSGFRKMAK(Dnp)NH2 (in the presence of 1 M sodium sulfate, pH 7.5 in 50 mM Tris-HCl buffer with 1 mM dithiothreitol, at 25°C) [Okamoto 2010]; 2250 mM-1 s-1 for Abz-SAVLQSGFRKMAFPSGK(Dnp)NH2 (in the presence of 1 M sodium sulfate, pH 7.5 in 50 mM Tris-HCl buffer with 1 mM dithiothreitol, at 25°C) [Okamoto 2010]
Function in Severe acute respiratory syndrome-related coronavirus: physiological function (the enzyme is required for viral polyprotein processing) [Lee 2009]; physiological function (3CLpro is required for viral replication) [Kuo 2009b]; the functional unit of Mpro is a homodimer and each subunit contains a His41-Cys145 catalytic dyad. Presence of a complete substrate-binding pocket and oxyanion hole in both protomers. Reversible substrate-induced dimerization is essential for catalysis, molecular mechanism, overview [Wu 2013]; substrate binding-induced zwitterion formation in the catalytic Cys-His dyad of the enzyme, overview [Paasche 2014]; physiological function (the activity of the enzyme toward specific viral protein substrates is required for efficient viral replication) [Paasche 2014]; autoprocessing mechanism of the enzyme [Muramatsu 2013]; physiological function (during the formation of the coronaviral replication/transcription complex, essential steps include processing of the conserved polyprotein nsp7-10 region by the main protease Mpro and subsequent complex formation of the released nsps) [Krichel 2020]; drug target (combination of thioacetal functional group with decahydroisoquinolin or related fused-ring scaffold would be an approach to design inhibitors for SARS 3CL protease) [Ohnishi 2019]; physiological function (the protease 3CLpro processes the polypeptide translation product from the genomic RNA into the structural and nonstructural protein components vital for the replication and packaging of a new generation of viruses) [Morse 2020]; metabolism (enzyme undergoes N-terminal and C-terminal autoprocessing using subsite cooperativity. In a dimer of the 3CLpro proform, containing a 10-residue C-terminal prosequence, and the C145A mutation of the catalytic cysteine residue, one of these prosequences is bound, as a substrate, to the active site of a subunit from an adjacent asymmetric unit. Residue Phe at the P3' position is required when the P2 residue is Phe) [Muramatsu 2016]; drug target (due to its essential role in processing the polyproteins that are translated from the viral RNA, the enzyme is an attractive drug target among coronaviruses) [Zhang 2020]; physiological function (the enzyme shows an essential role in processing the polyproteins that are translated from the viral RNA) [Zhang 2020]
Post-translational modification in Severe acute respiratory syndrome-related coronavirus: proteolytic modification (the enzyme self-activates via autoprocessing, analysis using enzyme pro-forms with the N-terminal pro-sequence, the C-terminal pro-sequence or both pro-sequences as catalyst toward the pro-form with both N- and C-terminal pro-sequences, mechanism, overview. The stimulation occurs in two steps, with approximately 8fold stimulation by N-terminal cleavage, approximately 4fold stimulation by C-terminal cleavage, and 23fold stimulation by the cleavage of both termini, compared to the pro-form with both the N- and C-terminal pro-sequences. Such cleavage mainly occurs in a trans manner, i.e. the pro-form dimer cleaves the monomeric form. C-terminal cleavage is due to removal of its trans (inter-dimer) inhibitory effect) [Muramatsu 2013]
Variants in Severe acute respiratory syndrome-related coronavirus: Q189A (kcat for the substrate [4-(4-dimethylaminophenylazo)benzoic acid]-KNSTLQSGLRKE-[5-[2'-(aminoethyl)amino]-naphthalenesulfonic acid] is 1.14 fold lower than wild-type value, Km-value for the substrate [4-(4-dimethylaminophenylazo)benzoic acid]-KNSTLQSGLRKE-[5-[2'-(aminoethyl)amino]-naphthalenesulfonic acid] is 1.3fold lower than the wild-type value) [Chen 2006a]; C145A (no irreversible inactivation by benzotriazole esters) [Wu 2006]; C300A (mutant enzyme shows more than 30% of wild-type activity) [Shi 2006]; E288A (mutant enzyme retains less than 10% of the wild-type activity) [Shi 2006]; F291A (activity is higher than that of wild-type enzyme) [Shi 2006]; G283A (no significant activity differences from the wild-type protease) [Shi 2006]; I286A (activity is higher than that of wild-type enzyme) [Shi 2006]; L282A (mutant enzyme shows more than 30% of wild-type activity) [Shi 2006]; N214A (mutant enzyme shows more than 30% of wild-type activity) [Shi 2006]; N289A (mutant enzyme retains less than 10% of the wild-type activity) [Shi 2006]; Q290A (mutant enzyme retains less than 10% of the wild-type activity) [Shi 2006]; Q299A (mutant enzyme retains less than 10% of the wild-type activity) [Shi 2006]; R298A (mutant enzyme retains less than 10% of the wild-type activity) [Shi 2006]; S284A (activity is higher than that of wild-type enzyme) [Shi 2006]; S284A/T285A/I286A (activity is 3.7fold higher than wild-type activity) [Shi 2006]; S301A (no significant activity differences from the wild-type protease) [Shi 2006]; T280A (no significant activity differences from the wild-type protease) [Shi 2006]; T285A (activity is higher than that of wild-type enzyme) [Shi 2006]; truncation of C-terminus from 306 to 300 has no appreciable effect on the quaternary structure, and the enzyme remains catalytically active. Further deletion of Gln299 or Arg298 drastically decreases the enzyme activity to 12% of wild type, and the major form is a monomeric one. The catalytic constant and specificity constant (kcat/Km) of the proteases are significantly decreased in the DELTA(299306), DELTA(298306), and DELTA(297306) mutants. Wild type and DELTA(300306) proteases exist with dimer as the major form. The major form becomes monomeric in DELTA(299306), DELTA(298306) and DELTA(297306) [Lin 2008]; Q299A (the quaternary structures of exists in a mixture of monomeric and dimeric forms) [Lin 2008]; Q299E (more than 90% loss of activity) [Lin 2008]
Variants in Severe acute respiratory syndrome-related coronavirus: Q299K (more than 90% loss of activity) [Lin 2008]; Q299N (more than 90% loss of activity) [Lin 2008]; R298A (the quaternary structures of exists in a mixture of monomeric and dimeric forms) [Lin 2008]; R298A/Q299A (mutant is present almost exclusively in the monomeric form) [Lin 2008]; R298K (mutation has no significant effect on activity) [Lin 2008]; R298L (mutation destroys 85% of the enzyme activity) [Lin 2008]; S123A (mutation does not destroy the enzyme activity, the dimeric structure remains intact) [Lin 2008]; S123C (mutation does not destroy the enzyme activity, the dimeric structure remains intact) [Lin 2008]; S139A (mutation can destroy neither the enzyme activity nor the dimeric structure) [Lin 2008]; S139A (mutation does not destroy the enzyme activity, the dimeric structure remains intact) [Lin 2008]; R188I (replacing Arg with Ile at position 188 renders the protease resistant to proteolysis. The catalytic ability of 3CL-R188I protease was found to be extreme as compared to that of a mature 3CL protease containing a C-terminal His tag. The kcat values is 0.0203 per sec for mature 3CL protease and 4753 per sec for the 3CL-R188I) [Akaji 2008]; E14A (the ratio of dimer to monomer in solution is 0.36, compared to 1 for the wild-type enzyme) [Chen 2008b]; F140A (the ratio of dimer to monomer in solution is 0.63, compared to 1 for the wild-type enzyme) [Chen 2008b]; F3A (the ratio of dimer to monomer in solution is 0.93, compared to 1 for the wild-type enzyme) [Chen 2008b]; R4A (the ratio of dimer to monomer in solution is 0.45, compared to 1 for the wild-type enzyme) [Chen 2008b]; S10A (the ratio of dimer to monomer in solution is 0.66, compared to 1 for the wild-type enzyme) [Chen 2008b]; S139A (the ratio of dimer to monomer in solution is 0.81, compared to 1 for the wild-type enzyme) [Chen 2008b]; S1A (the ratio of dimer to monomer in solution is 1.08, compared to 1 for the wild-type enzyme) [Chen 2008b]; without the N-finger, SARS-CoV Mpro can no longer retain the active dimer structure. It can form a new type of dimer which is inactive. Therefore, the N-finger of SARS-CoV Mpro is not only critical for its dimerization but also essential for the enzyme to form the enzymatically active dimer [Zhong 2008]; R298A (monomeric mutant) [Shi 2008]; E166A (involved in connecting the substrate binding site with the dimer interface, dimerization influenced by substrate binding) [Cheng 2010]; E166A/R298A (monomer) [Cheng 2010]
Variants in Severe acute respiratory syndrome-related coronavirus: R298A (induce dimer dissociation (influenced by substrate binding), about 10fold decrease in activity) [Cheng 2010]; R298A/Q299A (monomer, no activity detected) [Cheng 2010]; R298L (induce dimer dissociation (influenced by substrate binding), about 10fold decrease in activity) [Cheng 2010]; T25G (activity like wild-type (substrate DABCYL-Lys-Thr-Ser-Ala-Val-Leu-Gln-Ser-Gly-Phe-Arg-Lys-Met-Glu-EDANS), higher specific activity than wild-type protein for substrate Ser-Ala-Val-Leu-Gln-Met-Gly-Phe-Arg-Lys) [Kuo 2009b]; T25G (the mutant enzyme has an expanded S1' space that demonstrates 43.5-fold better kcat/Km compared with wild type in cleaving substrates with a larger Met at P1', mutant enzyme T25G shows a 12fold and 8fold higher activity against the substrates with Met and Leu at P1', respectively) [Kuo 2009b]; T25S (almost complete loss of activity) [Kuo 2009b]; N28A (the mutation almost completely inactivates the enzyme and results in decreased dimerization) [Barrila 2010]; R188I the enzymatic efficiency of the R188I mutant is increased by a factor of more than 1 million [Akaji 2011]; R298A (site-directed mutagenesis, the enzyme mutant shows a reversible substrate-induced dimerization that is essential for catalysis. In substrate-bound mutant enzyme crystals, a dimer with a mutual orientation of the monomers that differs from that of the wild-type protease is present in the asymmetric unit. The presence of a complete substrate-binding pocket and oxyanion hole in both protomers suggests that they are both catalytically active, while the two domain IIIs show minor reorganization. Reorganization of the dimer in the R298A mutant, verview) [Wu 2013]; development of a SARS 3CL protease autoprocessing system by use of the Escherichia coli cell-free protein synthesis system, with the N- and C-terminal 10 amino acid pro-sequences accompanied by an S-tag and a His-tag, respectively [Muramatsu 2013]; Q1N (site-directed mutagenesis, the mutation results in loss of cleavage at this site) [Muramatsu 2013]; Q306N (site-directed mutagenesis, the mutation results in loss of cleavage at this site) [Muramatsu 2013]; R188I (auto-proteolysis resistant mutant) [Konno 2017]; R188I (mature SARS 3CLpro is sensitive to degradation at the 188Arg/189Gln site, and the Arg188Ile mutant is resistant to this degradation) [Teruya 2016]; C145A (catalytic-site mutation, in which the enzyme binds the C-terminal prosequence of another enzyme molecule) [Muramatsu 2016]
Variants in Severe acute respiratory syndrome-related coronavirus: N214A (the mutant shows reduced activity but still remains dimeric. Mutation inactivates the catalytic machinery by decoupling the network) [Lim 2019]; R298A (inactive monomeric mutant enzyme) [Lim 2019]; G11A/L141T/R298A/Q299A (mutant is enzymatically active as a monomer, about 2% of wild-type activity) [Li 2016]; G11A/R298A/Q299A (inactive) [Li 2016]
Subunits in Severe acute respiratory syndrome-related coronavirus: dimer (one monomer per asymmetric unit, dimer is generated through the crystallographic twofold) [Xu 2005]; dimer (the SARS coronavirus main proteinase is a homodimer. Investigation of the monomer-dimer equilibrium) [Graziano 2006b]; dimer (the enzyme exists as a mixture of monomer and dimer at a higher protein concentration (4 mg/ml) and exclusively as a monomer at a lower protein concentration) [Liang 2006]; monomer (the enzyme exists as a mixture of monomer and dimer at a higher protein concentration (4 mg/ml) and exclusively as a monomer at a lower protein concentration) [Liang 2006]; dimer (dimerization is important for enzyme activity and only one active protomer in the dimer is enough for the catalysis) [Chen 2006b]; dimer (by comparing molecular dynamics simulation of dimer and monomer, the indirect reasons for the inactivation of the monomer are found, that is the conformational variations of the active site in the monomer relative to dimer) [Zheng 2007]; monomer (by comparing molecular dynamics simulation of dimer and monomer, the indirect reasons for the inactivation of the monomer are found, that is the conformational variations of the active site in the monomer relative to dimer) [Zheng 2007]; dimer (wild type and DELTA(300306) proteases exist with dimer as the major form. The major form becomes monomeric in DELTA(299306), DELTA(298306) and DELTA(297306)) [Lin 2008]; monomer (wild type and DELTA(300306) proteases exist with dimer as the major form. The major form becomes monomeric in DELTA(299306), DELTA(298306) and DELTA(297306)) [Lin 2008]; dimer (a mixture of monomer and dimer at a protein concentration of 4 mg/ml and mostly monomer at 0.2 mg/ml. The dimer may be the biological functional form of the protein) [Fan 2004]; monomer (a mixture of monomer and dimer at a protein concentration of 4 mg/ml and mostly monomer at 0.2 mg/ml. The dimer may be the biological functional form of the protein) [Fan 2004]; dimer (in solution the wild type protease exhibits both forms of monomer and dimer and the amount of the monomer is almost equal to that of the dimeric form) [Chen 2008b]; monomer (in solution the wild type protease exhibits both forms of monomer and dimer and the amount of the monomer is almost equal to that of the dimeric form) [Chen 2008b]; homodimer (x-ray crystallography) [Lee 2009]; dimer (SARS-CoV Mpro exists in solution as an equilibrium of both monomeric and dimeric forms, and the dimeric form is the enzymatically active form) [Zhong 2008]
Subunits in Severe acute respiratory syndrome-related coronavirus: dimer (is only enzymatically active as a homodimer. Arg298 serves as a key component for maintaining dimerization, and consequently, its mutation will trigger a cooperative switch from a dimer to a monomer. The monomeric enzyme is irreversibly inactivated because its catalytic machinery is frozen in the collapsed state, characteristic of the formation of a short 310-helix from an active-site loop. Dimerization appears to be coupled to catalysis in 3CLpro through the use of overlapped residues for two networks, one for dimerization and another for the catalysis) [Shi 2008]; homodimer (analytical ultracentrifugation, gel filtration) [Cheng 2010]; homodimer (tendency of substrate induced dimer formation, gel filtration, analytic ultracentrifugation) [Li 2010]; homodimer (2 * 34000) [Barrila 2010]; homodimer (the coronaviral enzyme consists of three domains and the catalytic dyad His/Cys is located at the interface between domains I and II. The first two domains have an antiparallel beta-barrel structure that forms a folding scaffold similar to other viral chymotrypsin-like proteases. The functional unit of Mpro is a homodimer and each subunit contains a His41-Cys145 catalytic dyad) [Wu 2013]; molecular mechanism of substrate-induced dimerization, overview [Wu 2013]; homodimer (2 * 34000, mature, catalytically active enzyme, SDS-PAGE, SARS-CoV 3CLpro exists as a homodimer, in which each protomer has an active site) [Muramatsu 2013]; dimer (the enzyme is only active in the dimeric form) [Lim 2019]; the Ser139-Leu141 loop forms a short 310-helix that disrupts the catalytic machinery in the inactive monomer structure. Disruption of this helical conformation by mutating L141 to T in the stable inactive monomer G11A/R298A/Q299A leads to tetra-mutant G11A/L141T/R298A/Q299A which is enzymatically active as a monomer. The L141T mutation disrupts the 310-helix and helps to stabilize the active conformation. The coil-310-helix conformational transition of the Ser139-Leu141 loop serves as an enzyme activity switch [Li 2016]
Molecular weight in Severe acute respiratory syndrome-related coronavirus: 33760 Da (determined by MALDI) [Graziano 2006a]; 34000 Da (2 * 34000) [Barrila 2010]; 34000 Da (2 * 34000, mature, catalytically active enzyme, SDS-PAGE, SARS-CoV 3CLpro exists as a homodimer, in which each protomer has an active site) [Muramatsu 2013]
pH optimum in Severe acute respiratory syndrome-related coronavirus: 8 [Graziano 2006a]; 7 [Tan 2005]; 7.4 (wild-type enzyme) [Lai 2006]; 7.6 (mutant enzyme C145S) [Lai 2006]; 7 (substrate: TSAVLQSGFRK-NH2) [Fan 2004]; 7.5 [Okamoto 2010]
pH range in Severe acute respiratory syndrome-related coronavirus: 6.3-9.3 (pH 6.3: about 55% of maximal activity, pH 9.3: about 45% of maximal activity, mutant enzyme C145S) [Lai 2006]; 6.3-8.7 (pH 6.3: about 55% of maximal activity, pH 8.7: about 45% of maximal activity, wild-type enzyme) [Lai 2006]; 6-9 (pH 6: about 50% of maximal activity, pH 9: about 65% of maximal activity, substrate: TSAVLQSGFRK-NH2) [Fan 2004]; 6.5-8.5 [Okamoto 2010]
Temperature optimum in Severe acute respiratory syndrome-related coronavirus: 42 °C [Graziano 2006a]; 30 °C (autocatalytic assay at) [Muramatsu 2013]
pI in Severe acute respiratory syndrome-related coronavirus: 6.24 (mutant enzyme R188I, calculated from sequence) [Akaji 2008]
Thermal stability in Severe acute respiratory syndrome-related coronavirus: 61 °C (Tm-value, sigmoid denaturation curve) [Fan 2004]
Stability in Severe acute respiratory syndrome-related coronavirus: replacing Arg with Ile at position 188 renders the protease resistant to proteolysis [Akaji 2008]

References:
[Xu 2005] Xu, T.; Ooi, A.; Lee, H.C.; Wilmouth, R.; Liu, D.X.; Lescar, J. Structure of the SARS coronavirus main proteinase as an active C2 crystallographic dimer (2005), Acta Crystallogr. Sect. F, 61, 964-966.
[Graziano 2006a] Graziano, V.; McGrath, W.J.; DeGruccio, A.M.; Dunn, J.J.; Mangel, W.F. Enzymatic activity of the SARS coronavirus main proteinase dimer (2006), FEBS Lett., 580, 2577-2583.
[Tan 2005] Tan, J.; Verschueren, K.H.; Anand, K.; Shen, J.; Yang, M.; Xu, Y.; Rao, Z.; Bigalke, J.; Heisen, B.; Mesters, J.R.; Chen, K.; Shen, X.; Jiang, H.; Hilgenfeld, R. pH-dependent conformational flexibility of the SARS-CoV main proteinase (M(pro)) dimer: molecular dynamics simulations and multiple X-ray structure analyses (2005), J. Mol. Biol., 354, 25-40.
[Graziano 2006b] Graziano, V.; McGrath, W.J.; Yang, L.; Mangel, W.F. SARS CoV main proteinase: The monomer-dimer equilibrium dissociation constant (2006), Biochemistry, 45, 14632-14641.
[Solowiej 2008] Solowiej, J.; Thomson, J.A.; Ryan, K.; Luo, C.; He, M.; Lou, J.; Murray, B.W. Steady-state and pre-steady-state kinetic evaluation of severe acute respiratory syndrome coronavirus (SARS-CoV) 3CLpro cysteine protease: development of an ion-pair model for catalysis (2008), Biochemistry, 47, 2617-2630.
[Hamill 2006] Hamill, P.; Hudson, D.; Kao, R.Y.; Chow, P.; Raj, M.; Xu, H.; Richer, M.J.; Jean, F. Development of a red-shifted fluorescence-based assay for SARS-coronavirus 3CL protease: identification of a novel class of anti-SARS agents from the tropical marine sponge Axinella corrugata (2006), Biol. Chem., 387, 1063-1074.
[Chen 2006a] Chen, L.; Li, J.; Luo, C.; Liu, H.; Xu, W.; Chen, G.; Liew, O.W.; Zhu, W.; Puah, C.M.; Shen, X.; Jiang, H. Binding interaction of quercetin-3-beta -galactoside and its synthetic derivatives with SARS-CoV 3CLpro: Structure-activity relationship studies reveal salient pharmacophore features (2006), Bioorg. Med. Chem., 14, 8295-8306.
[Wu 2006] Wu, C.; King, K.; Kuo, C.; Fang, J.; Wu, Y.; Ho, M.; Liao, C.; Shie, J.; Liang, P.; Wong, C. Stable benzotriazole esters as mechanism-based inactivators of the severe acute respiratory syndrome 3CL protease (2006), Chem. Biol., 13, 261-268.
[Lai 2006] Lai, L.; Han, X.; Chen, H.; Wei, P.; Huang, C.; Liu, S.; Fan, K.; Zhou, L.; Liu, Z.; Pei, J.; Liu, Y. Quaternary structure, substrate selectivity and inhibitor design for SARS 3C-like proteinase (2006), Curr. Pharm. Des., 12, 4555-4564.
[Liang 2006] Liang, P. Characterization and inhibition of SARS-coronavirus main protease (2006), Curr. Top. Med. Chem., 6, 361-376.
[Shi 2006] Shi, J.; Song, J. The catalysis of the SARS 3C-like protease is under extensive regulation by its extra domain (2006), FEBS J., 273, 1035-1045.
[Chen 2006b] Chen, H.; Wei, P.; Huang, C.; Tan, L.; Liu, Y.; Lai, L. Only one protomer is active in the dimer of SARS 3C-like proteinase (2006), J. Biol. Chem., 281, 13894-13898.
[Zheng 2007] Zheng, K.; Ma, G.; Zhou, J.; Min, Z.; Zhao, W.; Jiang, Y.; Yu, Q.; Feng, J. Insight into the activity of SARS main protease: molecular dynamics study of dimeric and monomeric form of enzyme (2007), Proteins Struct. Funct. Bioinform., 66, 467-479.
[Lin 2008] Lin, P.Y.; Chou, C.Y.; Chang, H.C.; Hsu, W.C.; Chang, G.G. Correlation between dissociation and catalysis of SARS-CoV main protease (2008), Arch. Biochem. Biophys., 472, 34-42.
[Fan 2004] Fan, K.; Wei, P.; Feng, Q.; Chen, S.; Huang, C.; Ma, L.; Lai, B.; Pei, J.; Liu, Y.; Chen, J.; Lai, L.J. Biosynthesis, purification, and substrate specificity of severe acute respiratory syndrome coronavirus 3C-like proteinase (2004), Biol. Chem., 279, 1637-1642.
[Akaji 2008] Akaji, K.; Konno, H.; Onozuka, M.; Makino, A.; Saito, H.; Nosaka, K. Evaluation of peptide-aldehyde inhibitors using R188I mutant of SARS 3CL protease as a proteolysis-resistant mutant (2008), Bioorg. Med. Chem., 16, 9400-9408.
[Chen 2008b] Chen, S.; Zhang, J.; Hu, T.; Chen, K.; Jiang, H.; Shen, X. Residues on the dimer interface of SARS coronavirus 3C-like protease: dimer stability characterization and enzyme catalytic activity analysis (2008), J. Biochem., 143, 525-536.
[Lee 2009] Lee, C.C.; Kuo, C.J.; Ko, T.P.; Hsu, M.F.; Tsui, Y.C.; Chang, S.C.; Yang, S.; Chen, S.J.; Chen, H.C.; Hsu, M.C.; Shih, S.R.; Liang, P.H.; Wang, A.H. Structural basis of inhibition specificities of 3C and 3C-like proteases by zinc-coordinating and peptidomimetic Compounds (2009), J. Biol. Chem., 284, 7646-7655.
[Zhong 2008] Zhong, N.; Zhang, S.; Zou, P.; Chen, J.; Kang, X.; Li, Z.; Liang, C.; Jin, C.; Xia, B. Without its N-finger, the main protease of severe acute respiratory syndrome coronavirus can form a novel dimer through its C-terminal domain (2008), J. Virol., 82, 4227-4234.
[Shi 2008] Shi, J.; Sivaraman, J.; Song, J. Mechanism for controlling the dimer-monomer switch and coupling dimerization to catalysis of the severe acute respiratory syndrome coronavirus 3C-like protease (2008), J. Virol., 82, 4620-4629.
[Cheng 2010] Cheng, S.C.; Chang, G.G.; Chou, C.Y. Mutation of Glu-166 blocks the substrate-induced dimerization of SARS coronavirus main protease (2010), Biophys. J., 98, 1327-1336.
[Kuo 2009b] Kuo, C.J.; Shih, Y.P.; Kan, D.; Liang, P.H. Engineering a novel endopeptidase based on SARS 3CL(pro) (2009), Biotechniques, 47, 1029-1032.
[Li 2010] Li, C.; Qi, Y.; Teng, X.; Yang, Z.; Wei, P.; Zhang, C.; Tan, L.; Zhou, L.; Liu, Y.; Lai, L. Maturation mechanism of severe acute respiratory syndrome (SARS) coronavirus 3C-like proteinase (2010), J. Biol. Chem., 285, 28134-28140.
[Barrila 2010] Barrila, J.; Gabelli, S.B.; Bacha, U.; Amzel, L.M.; Freire, E. Mutation of Asn28 disrupts the dimerization and enzymatic activity of SARS 3CLpro (2010), Biochemistry, 49, 4308-4317.
[Okamoto 2010] Okamoto, D.N.; Oliveira, L.C.; Kondo, M.Y.; Cezari, M.H.; Szeltner, Z.; Juhasz, T.; Juliano, M.A.; Polgar, L.; Juliano, L.; Gouvea, I.E. Increase of SARS-CoV 3CL peptidase activity due to macromolecular crowding effects in the milieu composition (2010), Biol. Chem., 391, 1461-1468.
[Akaji 2011] Akaji, K.; Konno, H.; Mitsui, H.; Teruya, K.; Shimamoto, Y.; Hattori, Y.; Ozaki, T.; Kusunoki, M.; Sanjoh, A. Structure-based design, synthesis, and evaluation of peptide-mimetic SARS 3CL protease inhibitors (2011), J. Med. Chem., 54, 7962-7973.
[Wu 2013] Wu, C.G.; Cheng, S.C.; Chen, S.C.; Li, J.Y.; Fang, Y.H.; Chen, Y.H.; Chou, C.Y. Mechanism for controlling the monomer-dimer conversion of SARS coronavirus main protease (2013), Acta Crystallogr. Sect. D, 69, 747-755.
[Paasche 2014] Paasche, A.; Zipper, A.; Schaefer, S.; Ziebuhr, J.; Schirmeister, T.; Engels, B. Evidence for substrate binding-induced zwitterion formation in the catalytic Cys-His dyad of the SARS-CoV main protease (2014), Biochemistry, 53, 5930-5946.
[Muramatsu 2013] Muramatsu, T.; Kim, Y.T.; Nishii, W.; Terada, T.; Shirouzu, M.; Yokoyama, S. Autoprocessing mechanism of severe acute respiratory syndrome coronavirus 3C-like protease (SARS-CoV 3CLpro) from its polyproteins (2013), FEBS J., 280, 2002-2013.
[Krichel 2020] Krichel, B.; Falke, S.; Hilgenfeld, R.; Redecke, L.; Uetrecht, C. Processing of the SARS-CoV pp1a/ab nsp7-10 region (2020), Biochem. J., 477, 1009-1019 .
[Ohnishi 2019] Ohnishi, K.; Hattori, Y.; Kobayashi, K.; Akaji, K. Evaluation of a non-prime site substituent and warheads combined with a decahydroisoquinolin scaffold as a SARS 3CL protease inhibitor (2019), Bioorg. Med. Chem., 27, 425-435 .
[Konno 2017] Konno, H.; Onuma, T.; Nitanai, I.; Wakabayashi, M.; Yano, S.; Teruya, K.; Akaji, K. Synthesis and evaluation of phenylisoserine derivatives for the SARS-CoV 3CL protease inhibitor (2017), Bioorg. Med. Chem. Lett., 27, 2746-2751 .
[Teruya 2016] Teruya, K.; Hattori, Y.; Shimamoto, Y.; Kobayashi, K.; Sanjoh, A.; Nakagawa, A.; Yamashita, E.; Akaji, K. Structural basis for the development of SARS 3CL protease inhibitors from a peptide mimic to an aza-decaline scaffold (2016), Biopolymers, 106, 391-403 .
[Morse 2020] Morse, J.; Lalonde, T.; Xu, S.; Liu, W. Learning from the Past Possible urgent prevention and treatment options for severe acute respiratory infections caused by 2019-nCoV (2020), ChemBioChem, 21, 730-738 .
[Muramatsu 2016] Muramatsu, T.; Takemoto, C.; Kim, Y.T.; Wang, H.; Nishii, W.; Terada, T.; Shirouzu, M.; Yokoyama, S. SARS-CoV 3CL protease cleaves its C-terminal autoprocessing site by novel subsite cooperativity (2016), Proc. Natl. Acad. Sci. USA, 113, 12997-13002 .
[Lim 2019] Lim, L.; Gupta, G.; Roy, A.; Kang, J.; Srivastava, S.; Shi, J.; Song, J. Structurally- and dynamically-driven allostery of the chymotrypsin-like proteases of SARS, Dengue and Zika viruses (2019), Prog. Biophys. Mol. Biol., 143, 52-66 .
[Li 2016] Li, C.; Teng, X.; Qi, Y.; Tang, B.; Shi, H.; Ma, X.; Lai, L. Conformational flexibility of a short loop near the active site of the SARS-3CLpro is essential to maintain catalytic activity (2016), Sci. Rep., 6, 20918 .
[Zhang 2020] Zhang, L.; Lin, D.; Sun, X.; Curth, U.; Drosten, C.; Sauerhering, L.; Becker, S.; Rox, K.; Hilgenfeld, R. Crystal structure of SARS-CoV-2 main protease provides a basis for design of improved alpha-ketoamide inhibitors (2020), Science, 368, 409-412.